Cromolyn Sodium
organism not stated, Comparative Toxicogenomics Database, MeSH D004205

Cromolyn Sodium results in decreased activity of protein:
- GSK3B (PMID 23784744)

Interactions in context:
- Cromolyn Sodium binds to and results in increased activity of GPR35 protein (PMID 21950657)

Effects on cell and tissue processes:
- Cromolyn Sodium results in decreased histamine secretion mediated by immunoglobulin, in Mast Cells (PMID 6153130, 6208804)
- Cromolyn Sodium inhibits the reaction [TAC1 protein results in increased leukocyte degranulation], in Mast Cells (PMID 10564113)
